Drug: Spebrutinib (USAN/INN)
KEGG drug D10730

Properties
  Formula: C22H22FN5O3
  Exact mass: 423.1707
  Mol weight: 423.44

Efficacy
  Antineoplastic, Bruton's tyrosine kinase inhibitor

Targets
  BTK

Pathways of the targets
  B cell receptor signaling pathway (hsa04662)

Class
  Antineoplastic
  DG01918  Tyrosine kinase inhibitor
  DG02022  BTK inhibitor

Classification
  Drug groups > Antineoplastic > DG01918  Tyrosine kinase inhibitor > DG02022  BTK inhibitor > DG01863  Spebrutinib
  Target-based classification of drugs > Protein kinases > Non-receptor tyrosine kinases > TEC family > BTK

Comment
  Treatment of hematological malignancies and autoimmune diseases
  Chemical structure group: DG01863

Cross-references
  CAS: 1202757-89-8
  PubChem: 254741691
